Regulon: CadR-PbrR regulon
Species: Pseudomonas putida KT2440
Database: RegPrecise 3
Biological process: Lead resistance; Cadmium resistance
Effector: Lead ion, (Pb2+); Cadmium, ion (Cd2+)
Regulator family: MerR
Regulator locus tag: PP5140
Regulog: CadR-PbrR - Pseudomonadaceae
Regulator type: Transcription factor
Regulation mode: activator
Size: 3 genes in 2 operons
Method: comparative genomics reconstruction; positions are relative to the first gene's start codon

Regulated operons:
- cadA. Site: ACCCTATAGTGGCTACAGGGT at -58 (score 6.5). Genes: cadA (PP5139): Lead, cadmium, zinc and mercury transporting ATPase (EC 3.6.3.3).
- czcR-PF00512. Site: ACCCTGATGTCACTACAGGGT at -56 (score 5.8). Genes: czcR (PP1438): DNA-binding heavy metal response regulator; PF00512 (PP1437): Heavy metal sensor histidine kinase.
